Organism: Saccharomyces cerevisiae S288C
Location: Endoplasmic reticulum membrane; Multi-pass membrane protein
General function: Involved in protein binding
Specific function: Acts in the GPI biosynthetic pathway between GlcNAc-PI synthesis and GPI transfer to protein. Required for the formation of complete GPI precursors CP1 and CP2

## Reactions
PE(14:0/16:1(9Z)) + 6-O-{alpha-D-mannosyl-(1->2)-alpha-D-mannosyl-(1->6)-2-O-[(2-aminoethyl)phosphoryl]-alpha-D-mannosyl-(1->4)-alpha-D-glucosaminyl}-O-acyl-1-phosphatidyl-1D-myo-inositol <=> DG(16:0/16:0/0:0) + 6-[6-(2-aminoethylphosphoryl)-alpha-mannosyl-(1->6)-2-(2-aminoethylphosphoryl)-alpha-mannosyl-(1->6)-alpha-2-(2-aminoethylphosphoryl)mannosyl-(1->4)-alpha-glucosaminyl]-O-acyl-1-phosphatidyl-1D-myo-inositol [endoplasmic reticulum membrane, endoplasmic reticulum] (PMID 14562095, 14562106, 9169871, 10823837, 12441642, 10487931, 10793139)

## Gene Ontology
Component: membrane part; intrinsic to membrane; integral to membrane; organelle membrane; endoplasmic reticulum membrane; cell part; membrane
Process: macromolecule metabolic process; macromolecule modification; protein modification process; protein amino acid lipidation; GPI anchor biosynthetic process; metabolic process

## References
PMID 9169867, PMID 10793139, PMID 14562095, PMID 16847258, PMID 18407956

Protein: Glycosylphosphatidylinositol anchor biosynthesis protein 11 (GPI11, YDR302W, UniProt Q06636); also called PIGF homolog